brassinosteroids inactivation

Source: MetaCyc pathway diagram

Identifier: PWY-6546

Processes:
1. UDP-α-D-glucose + castasterone => H+ + castasterone-23-O-glucoside + UDP
   catalysed by: UGT73C5
2. brassinolide + PAPS => brassinolide 22-O-sulfate + 3',5'-ADP + H+
   catalysed by: AT2G14920
3. castasterone + PAPS => castasterone 22-O-sulfate + 3',5'-ADP + H+
   catalysed by: AT2G14920
4. O2 + A(H2) + brassinolide => H2O + A + 26-hydroxybrassinolide
   catalysed by: CYP734A1
5. brassinolide + UDP-α-D-glucose => brassinolide-23-O-glucoside + H+ + UDP
   catalysed by: UGT73C5
6. castasterone + O2 + A(H2) => A + H2O + 26-hydroxycastasterone
   catalysed by: CYP734A1
